# lytA to lytC operon

Organism: Bacillus subtilis 168
Source: SubtiWiki

Genes in order:
1. lytA (BSU_35640): secretion of major autolysin LytC
2. lytB (BSU_35630): modifier protein of major autolysin LytC
3. lytC (BSU_35620): N-acetylmuramoyl-L-alanine amidase

Sigma factor: sigA, sigD
Repressed by: sinR, slrR, yvrHb
